Pathway figure: MiR-103 Controls Milk Fat Accumulation in Goat (Capra hircus) Mammary Gland during Lactation
Paper: MiR-103 Controls Milk Fat Accumulation in Goat (Capra hircus) Mammary Gland during Lactation. Xianzi Lin, et al. PLoS One. 2013;8(11):e79258. PMC3823599, F7
Possible Homo sapiens genes, matched automatically to the figure's text: ACSL1, FASN, LPL, ACACA, ABCG1, ACOX1, CD36, SCD, ABCA1, DGAT1

Caption: Genes associated with milk fat metabolism are shown to be positively (arrowheads) or negatively (end lines) regulated by miR-103 over-expressed. Genes in one box indicated that they were involved in one process of milk fat synthesis. Over-expression of miR-103 can increase fat droplet, triglyceride, and fatty acid contents, which had been identified in the manuscript. MiR-103 was co-regulated with PANK and miR-103 also can regulate PANK expression though an unknown pathway.
